Text mining of the figure suggests these Homo sapiens genes: NODAL, SMAD2, SMAD3

Caption: Genetic interaction and co-Immunoprecipitation (co-IP) studies have shown that the TGFß family ligand Nodal (orange) interacts with the extracellular domains of type I Activin receptor-like kinases, including ALK4 and/or ALK7 (light blue), and type II Activin receptor kinases, including ACTRIIA and/or ACTRIIB (dark blue). Simultaneous binding of Nodal to both receptors initiates a phosphorylation cascade that leads to translocation of phosphorylated Smad2 or Smad3 (light green) transcription factors to the nucleus and expression of Nodal target genes. Nodal signaling also requires the EGF-CFC ‘co-receptors’ Cripto-1 and/or Cryptic (purple) during embryonic development. Co-IP studies have shown that EGF-CFC co-receptors interact with Nodal, but how they mediate Nodal signaling is not well understood. The secreted protein Cerberus (light orange) binds Nodal and inhibits Nodal signaling.
Paper: Human Cerberus Prevents Nodal-Receptor Binding, Inhibits Nodal Signaling, and Suppresses Nodal-Mediated Phenotypes. Senem Aykul, et al. PLoS One. 2015;10(1):e0114954. PMC4300205, F1
Pathway figure: Human Cerberus Prevents Nodal-Receptor Binding, Inhibits Nodal Signaling, and Suppresses Nodal-Mediated Phenotypes
